MNXR175118: xenobiotic-transporting ATPase

Reaction: H(+) [side 1] + ADP [side 1] + 6'''-Deamino-6'''-oxoparomomycin II [side 2] + phosphate [side 1] = ATP [side 1] + 6'''-Deamino-6'''-oxoparomomycin II [side 1] + H2O [side 1]
Mass and charge balanced. Transport between compartments.
Compounds:
- H(+) (MNXM1; mnx:PROTON), H, charge 1, SMILES [H+]
- ADP (MNXM40333; chebi:456216), C10H12N5O10P2, charge -3, SMILES NC1=NC=NC2=C1N=CN2[C@@H]1O[C@H](COP(=O)([O-])OP(=O)([O-])[O-])[C@@H](O)[C@H]1O
- 6'''-Deamino-6'''-oxoparomomycin II (MNXM97416; chebi:190279), C23H42N4O15, charge 0, SMILES N[C@H]1[C@@H](O[C@H]2[C@@H](O)[C@H](O[C@@H]3[C@@H](O)[C@H](N)C[C@H](N)[C@H]3O[C@H]3O[C@H](CO)[C@@H](O)[C@H](O)[C@H]3N)O[C@@H]2CO)O[C@H](C=O)[C@@H](O)[C@@H]1O
- phosphate (MNXM9; chebi:43474), HO4P, charge -2, SMILES [H]OP(=O)([O-])[O-]
- ATP (MNXM3; chebi:30616), C10H12N5O13P3, charge -4, SMILES NC1=NC=NC2=C1N=CN2[C@@H]1O[C@H](COP(=O)([O-])OP(=O)([O-])OP(=O)([O-])[O-])[C@@H](O)[C@H]1O
- H2O (WATER; mnx:WATER), H2O, charge 0, SMILES [H]O[H]
EC numbers: 3.6.3.44 (Transferred entry: 7.6.2.2)

The same reaction in each source database:
- ModelSEED rxn18816 (xenobiotic-transporting ATPase; 3.6.3.44-RXN.ce.metaexp.CPD-14188_CPD-14188; ATP phosphohydrolase (steroid-exporting); ATP phosphohydrolase (xenobiotic-exporting); MDR protein; P-glycoprotein; PDR protein; multidrug-resistance protein; pleiotropic-drug-resistance protein; steroid-transporting ATPase): H2O [inside] + ATP [inside] + 6'''-oxoparomomycin [inside] = ADP [inside] + Phosphate [inside] + H+ [inside] + 6'''-oxoparomomycin [outside]
